DovE, Cytochrome P450 (MITE MITE0000282; uniprot A0A1V6NNU6, genpept OQD66320.1)

Cofactors: Heme, NADP, Fe
Catalyzes the final tailoring step: a second regioselective epoxidation on the 2,5-dihydrofuran ring to yield the terminal epoxytetrahydrofuran system.

Reaction 1: monooxygenation, oxidation. Regioselective epoxidation of the 2,5-dihydrofuran moiety.
  CC(=CC(C)=CC1=C(C)C(C)OC1)C=C(C)c1oc(=O)c(C)c(O)c1C => CC(=CC(C)=CC12COC(C)C1(C)O2)C=C(C)c1oc(=O)c(C)c(O)c1C (Final conversion of 2,5-dihydrofuran to epoxytetrahydrofuran)
  reaction SMARTS: [#6:1]1(-[#6:8]):[#6:2](=[#8:7]):[#8:3]:[#6:4](-[#6:11](=[#6:13]-[#6:14](-[#6:16])=[#6:15]-[#6:17](-[#6:19])=[#6:18]-[#6:20]2=[#6:21](-[#6:25])-[#6:22](-[#6:26])-[#8:23]-[#6:24]-2)-[#6:12]):[#6:5](-[#6:10]):[#6:6]:1-[#8:9]>>[#6:1]1(-[#6:8]):[#6:2](=[#8:7]):[#8:3]:[#6:4](-[#6:11](=[#6:13]-[#6:14](-[#6:16])=[#6:15]-[#6:17](-[#6:19])=[#6:18]-[#6:20]23-[#8]-[#6:21]-2(-[#6:25])-[#6:22](-[#6:26])-[#8:23]-[#6:24]-3)-[#6:12]):[#6:5](-[#6:10]):[#6:6]:1-[#8:9]
  evidence: Heterologous expression, In vitro assay, Knock-out studies; doi:10.1039/D5SC03423J

References: doi:10.1039/D5SC03423J, doi:10.1038/nmicrobiol.2017.44